Relations of Homo sapiens GLRX in HumanCyc, through Pathway Commons
Pathway Commons derived these pairs by rule from the database's reactions. Any PMIDs belong to those reactions, and may not test the pair.

GLRX catalyses a step that follows the step catalysed by ESD [PMID 2394726, 4436331]; ETHE1 [PMID 2394726, 19136963, 23144459]; GSR [PMID 923580, 947404, 1569062, 2394726, 4448168, 7851394 and 1 more]; GSS [PMID 2394726, 7646467, 7851394, 10369661]; HAGH [PMID 2394726]; N6AMT1 [PMID 2394726, 21193388]; TRMT112 [PMID 2394726, 21193388]; TST [PMID 2394726, 25225291].
GLRX catalyses a step that precedes the step catalysed by DBH [PMID 567644, 2394726, 11297543, 14416204]; GSR [PMID 923580, 947404, 2394726, 4448168, 7851394, 14086726]; PAM [PMID 2394726].